diallyl phthalate
Homo sapiens, Comparative Toxicogenomics Database, MeSH C049098

Diallyl phthalate binds to protein:
- NR1I3 (PMID 25938866)

Interactions in context:
- diallyl phthalate inhibits the reaction [[6-fluorotestosterone co-treated with Norgestrel] binds to and results in increased activity of AR protein] (PMID 33049310)
- diallyl phthalate inhibits the reaction [Dihydrotestosterone binds to and results in increased activity of AR protein] (PMID 15840436)
- diallyl phthalate binds to and results in increased activity of ESR1 protein (PMID 33049310)
- diallyl phthalate binds to and results in increased activity of NR1I2 protein (PMID 33049310)
- diallyl phthalate binds to and results in increased activity of PPARG protein (PMID 33049310)
